Organism: Mesorhizobium loti MAFF303099
Source: RegPrecise 3
Regulator type: Transcription factor
Size: 5 genes in 2 operons
Method: comparative genomics reconstruction; positions are relative to the first gene's start codon

Regulated operons:
- COG3382-PF01810-PF00701. Site: TACTGGACCAA-(13)-AAGTGGCAGTT-(4)-TTGGACCAGTG at -141 (score 10.6). Genes: COG3382 (mll6378): hypothetical protein; PF01810 (mll6377): Lysine-type exporter protein (LYSE/YGGA); PF00701 (mll6376): Dihydrodipicolinate synthase.
- pdxO2-PF01810. Site: AACTGGACTAC-(13)-GACTGGCTGTT-(4)-ATAGGCCAGCT at -87 (score 12.9). Genes: pdxO2 (mlr6176): Pyridoxamine 5'-phosphate oxidase-related, FMN-binding; PF01810 (mlr6177): Lysine-type exporter protein (LYSE/YGGA).

Regulon: PdxQ regulon
Biological process: Pyridoxine/pyridoxal homeostasis
Effector: Pyridoxal-5-phosphate
Regulator family: GntR/MocR
Regulator locus tag: mlr6174
Regulog: PdxQ - Rhizobiales
